One subsystem of Curated model of A. baumannii ATCC 19606 (BioModels MODEL2406250008), a genome-scale metabolic model of Acinetobacter baumannii ATCC 19606 = CIP 70.34 = JCM 6841: 86 reactions and 99 genes.

1. S-Adenosyl-L-homocysteine homocysteinylribohydrolase, EC 3.2.2.9
   S-Adenosyl-L-homocysteine + H2O -> S-Ribosyl-L-homocysteine + Adenine  (cytoplasm)
   Genes: PROKKA_00413 or PROKKA_01106

2. D-Ribose-5-phosphate aldose-ketose-isomerase, EC 5.3.1.6
   D-Ribulose 5-phosphate <-> D-Ribose 5-phosphate  (cytoplasm)
   Genes: PROKKA_02717

3. ATP:D-ribose-5-phosphate diphosphotransferase, EC 2.7.6.1
   D-Ribose 5-phosphate + ATP -> 5-Phospho-alpha-D-ribose 1-diphosphate + AMP  (cytoplasm)
   Genes: PROKKA_02850 or PROKKA_00366

4. 1-(5-phospho-D-ribosyl)-ATP:diphosphate phospho-alpha-D-ribosyl-transferase, EC 2.4.2.17
   5-Phospho-alpha-D-ribose 1-diphosphate + ATP -> Diphosphate + 1-(5-Phospho-D-ribosyl)-ATP  (cytoplasm)
   Genes: PROKKA_03430 or PROKKA_00512

5. Phosphoribosyl-ATP pyrophosphohydrolase, EC 3.6.1.31
   1-(5-Phospho-D-ribosyl)-ATP + H2O -> Diphosphate + Phosphoribosyl-AMP  (cytoplasm)
   Genes: PROKKA_00780

6. 1-(5-phospho-D-ribosyl)-AMP 1,6-hydrolase, EC 3.5.4.19
   Phosphoribosyl-AMP + H2O -> 5-(5-Phospho-D-ribosylaminoformimino)-1-(5-phosphoribosyl)-imidazole-4-carboxamide  (cytoplasm)
   Genes: PROKKA_00780

7. N-(5'-phospho-D-ribosylformimino)-5-amino-1- (5''-phospho-D-ribosyl)-4-imidazolecarboxamide ketol-isomerase, EC 5.3.1.16
   5-(5-Phospho-D-ribosylaminoformimino)-1-(5-phosphoribosyl)-imidazole-4-carboxamide -> N-(5'-Phospho-D-1'-ribulosylformimino)-5-amino-1-(5''-phospho-D-ribosyl)-4-imidazolecarboxamide  (cytoplasm)
   Genes: PROKKA_01405

8. imidazole glycerol phosphate synthase OR glutamine amidotransferase, EC 2.4.2.-, 4.1.3.-
   N-(5'-Phospho-D-1'-ribulosylformimino)-5-amino-1-(5''-phospho-D-ribosyl)-4-imidazolecarboxamide + L-Glutamine -> L-Glutamate + 1-(5'-Phosphoribosyl)-5-amino-4-imidazolecarboxamide + D-erythro-1-(Imidazol-4-yl)glycerol 3-phosphate  (cytoplasm)
   Genes: PROKKA_01399 or PROKKA_01408

9. L-Glutamate:NADP+ oxidoreductase (transaminating), EC 1.4.1.13
   2 L-Glutamate + NADP+ -> L-Glutamine + 2-Oxoglutarate + NADPH + H+  (cytoplasm)
   Genes: PROKKA_02603 and PROKKA_01459

10. L-Alanine:2-oxoglutarate aminotransferase, EC 2.6.1.2
   2-Oxoglutarate + L-Alanine <-> Pyruvate + L-Glutamate  (cytoplasm)
   Genes: PROKKA_03209

11. L-Glutamate:ammonia ligase (ADP-forming), EC 6.3.1.2
   L-Glutamate + Ammonia + ATP -> L-Glutamine + ADP + Orthophosphate  (cytoplasm)
   Genes: PROKKA_02198 or PROKKA_02507

12. Chorismate pyruvate-lyase (amino-accepting), EC 4.1.3.27
   Chorismate + L-Glutamine -> L-Glutamate + Pyruvate + Anthranilate  (cytoplasm)
   Genes: PROKKA_02195 or PROKKA_00852

13. Aacetyl-CoA:L-glutamate N-acetyltransferase, EC 2.3.1.1
   L-Glutamate + Acetyl-CoA -> CoA + N-Acetyl-L-glutamate  (cytoplasm)
   Genes: PROKKA_00486 or PROKKA_01113

14. N2-Acetyl-L-ornithine:L-glutamate N-acetyltransferase, EC 2.3.1.35
   N-Acetylornithine + L-Glutamate <-> L-Ornithine + N-Acetyl-L-glutamate  (cytoplasm)
   Genes: PROKKA_00486

15. Carbamoyl-phosphate:L-ornithine carbamoyltransferase, EC 2.1.3.3
   L-Ornithine + Carbamoyl phosphate <-> L-Citrulline + Orthophosphate  (cytoplasm)
   Genes: PROKKA_02643

16. L-Citrulline:L-aspartate ligase (AMP-forming), EC 6.3.4.5
   L-Citrulline + L-Aspartate + ATP -> AMP + Diphosphate + N-(L-Arginino)succinate  (cytoplasm)
   Genes: PROKKA_00037

17. 2-(Nomega-L-arginino)succinate arginine-lyase (fumarate-forming), EC 4.3.2.1
   N-(L-Arginino)succinate -> Fumarate + L-Arginine  (cytoplasm)
   Genes: PROKKA_00866

18. ATP:N-acetyl-L-glutamate 5-phosphotransferase, EC 2.7.2.8
   N-Acetyl-L-glutamate + ATP -> ADP + N-Acetyl-L-glutamate 5-phosphate  (cytoplasm)
   Genes: PROKKA_00115

19. N-acetyl-L-glutamate-5-semialdehyde:NADP+ 5-oxidoreductase (phosphrylating), EC 1.2.1.38
   N-Acetyl-L-glutamate 5-phosphate + NADPH + H2O -> NADP+ + Orthophosphate + N-Acetyl-L-glutamate 5-semialdehyde  (cytoplasm)
   Genes: PROKKA_02720

20. N2-Acetyl-L-ornithine:2-oxoglutarate aminotransferase, EC 2.6.1.11
   N-Acetyl-L-glutamate 5-semialdehyde + L-Glutamate -> 2-Oxoglutarate + N-Acetylornithine  (cytoplasm)
   Genes: PROKKA_02693

21. L-Aspartate:2-oxoglutarate aminotransferase, EC 2.6.1.1
   Oxaloacetate + L-Glutamate <-> L-Aspartate + 2-Oxoglutarate  (cytoplasm)
   Genes: PROKKA_02062

22. L-Phenylalanine:2-oxoglutarate aminotransferase, EC 2.6.1.1, 2.6.1.5, 2.6.1.9, 2.6.1.57
   L-Phenylalanine + 2-Oxoglutarate <-> Phenylpyruvate + L-Glutamate  (cytoplasm)
   Genes: PROKKA_00510 or PROKKA_02062 or PROKKA_01033

23. L-tyrosine:2-oxoglutarate aminotransferase, EC 2.6.1.1, 2.6.1.5, 2.6.1.9, 2.6.1.57
   3-(4-Hydroxyphenyl)pyruvate + L-Glutamate <-> 2-Oxoglutarate + L-Tyrosine  (cytoplasm)
   Genes: PROKKA_00510 or PROKKA_02062 or PROKKA_01033

24. L-Leucine:2-oxoglutarate aminotransferase, EC 2.6.1.6, 2.6.1.42, 2.6.1.67
   4-Methyl-2-oxopentanoate + L-Glutamate <-> 2-Oxoglutarate + L-Leucine  (cytoplasm)
   Genes: PROKKA_01760

25. L-Valine:2-oxoglutarate aminotransferase, EC 2.6.1.6, 2.6.1.42
   3-Methyl-2-oxobutanoic acid + L-Glutamate <-> 2-Oxoglutarate + L-Valine  (cytoplasm)
   Genes: PROKKA_01760

26. L-Isoleucine:2-oxoglutarate aminotransferase, EC 2.6.1.42
   L-Isoleucine + 2-Oxoglutarate <-> (S)-3-Methyl-2-oxopentanoic acid + L-Glutamate  (cytoplasm)
   Genes: PROKKA_01760

27. 5-Amino-2-oxopentanoate:2-oxoglutarate aminotransferase, EC 2.6.1.9
   3-(Imidazol-4-yl)-2-oxopropyl phosphate + L-Glutamate -> 2-Oxoglutarate + L-Histidinol phosphate + H+  (cytoplasm)
   Genes: PROKKA_00510

28. L-Histidinol-phosphate phosphohydrolase, EC 3.1.3.15
   L-Histidinol phosphate + H2O -> Orthophosphate + L-Histidinol  (cytoplasm)

29. L-histidinol:NAD+ oxidoreductase, EC 1.1.1.23
   L-Histidinol + 2 NAD+ + H2O -> L-Histidine + 2 NADH + 2 H+  (cytoplasm)
   Genes: PROKKA_00511

30. 3-Phosphoserine:2-oxoglutarate aminotransferase, EC 2.6.1.52
   3-Phosphonooxypyruvate + L-Glutamate -> 2-Oxoglutarate + O-Phospho-L-serine  (cytoplasm)
   Genes: PROKKA_01986

31. O-Phospho-L-serine phosphohydrolase, EC 3.1.3.3
   O-Phospho-L-serine + H2O -> Orthophosphate + L-Serine  (cytoplasm)
   Genes: PROKKA_01285 or PROKKA_01819

32. L-serine ammonia-lyase, EC 4.3.1.17, 4.3.1.19
   L-Serine -> Pyruvate + Ammonia  (cytoplasm)
   Genes: PROKKA_02158 or PROKKA_03664 or PROKKA_01802 or PROKKA_02716

33. Acetyl-CoA:L-serine O-acetyltransferase, EC 2.3.1.30
   L-Serine + Acetyl-CoA -> CoA + O-Acetyl-L-serine  (cytoplasm)
   Genes: PROKKA_03214 or PROKKA_03269

34. O3-acetyl-L-serine:hydrogen-sulfide 2-amino-2-carboxyethyltransferase, EC 2.5.1.47, 2.5.1.65
   O-Acetyl-L-serine + Hydrogen sulfide -> L-Cysteine + Acetate  (cytoplasm)
   Genes: PROKKA_00566 or PROKKA_00932

35. O3-acetyl-L-serine acetate-lyase (adding hydrogen sulfide), EC 2.5.1.47
   O-Acetyl-L-serine + Thiosulfate -> S-Sulfo-L-cysteine + Acetate  (cytoplasm)
   Genes: PROKKA_00566 or PROKKA_00932

36. 5,10-Methylenetetrahydrofolate:glycine hydroxymethyltransferase, EC 2.1.2.1
   Tetrahydrofolate + L-Serine + H2O <-> Glycine + 5,10-Methylenetetrahydrofolate  (cytoplasm)
   Genes: PROKKA_02319

37. L-serine hydro-lyase [adding 1-C-(indol-3-yl)glycerol 3-phosphate, EC 4.2.1.20
   Indoleglycerol phosphate + L-Serine -> D-Glyceraldehyde 3-phosphate + L-Tryptophan + H2O  (cytoplasm)
   Genes: PROKKA_01728 or PROKKA_01723

38. D-glyceraldehyde-3-phosphate:NAD+ oxidoreductase (phosphorylating), EC 1.2.1.12, 1.2.1.59
   D-Glyceraldehyde 3-phosphate + Orthophosphate + NAD+ <-> NADH + 3-Phospho-D-glyceroyl phosphate + H+  (cytoplasm)
   Genes: PROKKA_02069 or PROKKA_03429

39. ATP:3-phospho-D-glycerate 1-phosphotransferase, EC 2.7.2.3
   3-Phospho-D-glyceroyl phosphate + ADP <-> 3-Phospho-D-glycerate + ATP  (cytoplasm)
   Genes: PROKKA_03114

40. 3-Phospho-D-glycerate:NAD+ 2-oxidoreductase, EC 1.1.1.95
   3-Phospho-D-glycerate + NAD+ -> NADH + 3-Phosphonooxypyruvate + H+  (cytoplasm)
   Genes: PROKKA_01492

41. D-phosphoglycerate 2,3-phosphomutase, EC 5.4.2.11, 5.4.2.12
   3-Phospho-D-glycerate <-> 2-Phospho-D-glycerate  (cytoplasm)
   Genes: PROKKA_00892

42. 2-phospho-D-glycerate hydro-lyase (phosphoenolpyruvate-forming), EC 4.2.1.11
   2-Phospho-D-glycerate <-> Phosphoenolpyruvate + H2O  (cytoplasm)
   Genes: PROKKA_02736

43. Phosphoenolpyruvate:D-erythrose-4-phosphate C-(1-carboxyvinyl)transferase (phosphate hydrolysing, 2-carboxy-2-oxoethyl-forming), EC 2.5.1.54
   D-Erythrose 4-phosphate + Phosphoenolpyruvate -> Orthophosphate + 2-Dehydro-3-deoxy-D-arabino-heptonate 7-phosphate  (cytoplasm)
   Genes: PROKKA_02725 or PROKKA_03014

44. 2-Dehydro-3-deoxy-D-arabino-heptonate 7-phosphate phosphate-lyase (cyclyzing), EC 4.2.3.4
   2-Dehydro-3-deoxy-D-arabino-heptonate 7-phosphate -> 3-Dehydroquinate + Orthophosphate  (cytoplasm)
   Genes: PROKKA_01456

45. 3-Dehydroquinate hydro-lyase, EC 4.2.1.10
   3-Dehydroquinate <-> 3-Dehydroshikimate + H2O  (cytoplasm)
   Genes: PROKKA_02611 or PROKKA_02749

46. Shikimate:NADP+ 3-oxidoreductase, EC 1.1.1.25, 1.1.1.282
   3-Dehydroshikimate + NADPH -> Shikimate + NADP+ + H+  (cytoplasm)
   Genes: PROKKA_01533

47. ATP:shikimate 3-phosphotransferase, EC 2.7.1.71
   Shikimate + ATP -> ADP + Shikimate 3-phosphate  (cytoplasm)
   Genes: PROKKA_01455

48. Phosphoenolpyruvate:3-phosphoshikimate 5-O-(1-carboxyvinyl)-transferase, EC 2.5.1.19
   Shikimate 3-phosphate + Phosphoenolpyruvate -> 5-O-(1-Carboxyvinyl)-3-phosphoshikimate + Orthophosphate  (cytoplasm)
   Genes: PROKKA_02351

49. 5-O-(1-Carboxyvinyl)-3-phosphoshikimate phosphate-lyase (chorismate-forming), EC 4.2.3.5
   5-O-(1-Carboxyvinyl)-3-phosphoshikimate -> Orthophosphate + Chorismate  (cytoplasm)
   Genes: PROKKA_02984

50. chorismate pyruvate-lyase (amino-accepting, EC 4.1.3.27
   Chorismate + Ammonia -> Anthranilate + Pyruvate + H2O  (cytoplasm)
   Genes: PROKKA_02195 or PROKKA_00852

51. N-(5-Phospho-D-ribosyl)anthranilate:pyrophosphate phosphoribosyl-transferase, EC 2.4.2.18
   Anthranilate + 5-Phospho-alpha-D-ribose 1-diphosphate -> Diphosphate + N-(5-Phospho-D-ribosyl)anthranilate  (cytoplasm)
   Genes: PROKKA_02192

52. N-(5-Phospho-beta-D-ribosyl)anthranilate ketol-isomerase, EC 5.3.1.24
   N-(5-Phospho-D-ribosyl)anthranilate -> 1-(2-Carboxyphenylamino)-1-deoxy-D-ribulose 5-phosphate  (cytoplasm)
   Genes: PROKKA_01729

53. 1-(2-Carboxyphenylamino)-1-deoxy-D-ribulose-5-phosphate carboxy-lyase(cyclizing), EC 4.1.1.48
   1-(2-Carboxyphenylamino)-1-deoxy-D-ribulose 5-phosphate -> CO2 + Indoleglycerol phosphate + H2O  (cytoplasm)
   Genes: PROKKA_02191

54. Chorismate pyruvatemutase, EC 5.4.99.5
   Chorismate <-> Prephenate  (cytoplasm)
   Genes: PROKKA_02350 or PROKKA_02558

55. prephenate hydro-lyase (decarboxylating, EC 4.2.1.51, 4.2.1.91
   Prephenate -> CO2 + Phenylpyruvate + H2O  (cytoplasm)
   Genes: PROKKA_02350

56. Prephenate:NAD+ oxidoreductase(decarboxylating), EC 1.3.1.12
   Prephenate + NAD+ -> 3-(4-Hydroxyphenyl)pyruvate + CO2 + NADH + H+  (cytoplasm)
   Genes: PROKKA_02351

57. beta-D-fructose-1,6-bisphosphate D-glyceraldehyde-3-phosphate-lyase (glycerone-phosphate-forming), EC 4.1.2.13
   beta-D-Fructose 1,6-bisphosphate <-> D-Glyceraldehyde 3-phosphate + Glycerone phosphate  (cytoplasm)
   Genes: PROKKA_03112

58. sedoheptulose-7-phosphate:D-glyceraldehyde-3-phosphate glycolaldehyde transferase, EC 2.2.1.1
   D-Ribose 5-phosphate + D-Xylulose 5-phosphate <-> D-Glyceraldehyde 3-phosphate + Sedoheptulose 7-phosphate  (cytoplasm)
   Genes: PROKKA_03138 or (PROKKA_00233 and PROKKA_00232)

59. sedoheptulose-7-phosphate:D-glyceraldehyde-3-phosphate glyceronetransferase, EC 2.2.1.2
   D-Glyceraldehyde 3-phosphate + Sedoheptulose 7-phosphate <-> D-Erythrose 4-phosphate + beta-D-Fructose 6-phosphate  (cytoplasm)
   Genes: PROKKA_02584

60. beta-D-Fructose 6-phosphate:D-glyceraldehyde-3-phosphate glycolaldehyde transferase, EC 2.2.1.1
   D-Xylulose 5-phosphate + D-Erythrose 4-phosphate <-> beta-D-Fructose 6-phosphate + D-Glyceraldehyde 3-phosphate  (cytoplasm)
   Genes: PROKKA_03138 or (PROKKA_00233 and PROKKA_00232)

61. L-2,4-diaminobutyrate:2-oxoglutarate 4-aminotransferase, EC 2.6.1.76, 2.6.1.-
   L-Glutamate + L-Aspartate 4-semialdehyde -> 2-Oxoglutarate + L-2,4-Diaminobutanoate  (cytoplasm)
   Genes: PROKKA_02117

62. ATP:L-aspartate 4-phosphotransferase, EC 2.7.2.4
   L-Aspartate + ATP -> ADP + 4-Phospho-L-aspartate  (cytoplasm)
   Genes: PROKKA_03367

63. L-Aspartate-4-semialdehyde:NADP+ oxidoreductase (phosphorylating), EC 1.2.1.11
   4-Phospho-L-aspartate + NADPH -> NADP+ + Orthophosphate + L-Aspartate 4-semialdehyde  (cytoplasm)
   Genes: PROKKA_00700

64. L-Homoserine:NAD+ oxidoreductase, EC 1.1.1.3
   L-Aspartate 4-semialdehyde + NADH + H+ -> L-Homoserine + NAD+  (cytoplasm)
   Genes: PROKKA_02968 or PROKKA_00885

65. ATP:L-homoserine O-phosphotransferase, EC 2.7.1.39
   L-Homoserine + ATP -> ADP + O-Phospho-L-homoserine  (cytoplasm)
   Genes: PROKKA_01400 or PROKKA_01819

66. O-phospho-L-homoserine phosphate-lyase (adding water;L-threonine-forming), EC 4.2.3.1
   O-Phospho-L-homoserine + H2O -> L-Threonine + Orthophosphate  (cytoplasm)
   Genes: PROKKA_00886

67. L-threonine ammonia-lyase (2-oxobutanoate-forming), EC 4.3.1.19
   L-Threonine -> 2-Oxobutanoate + Ammonia  (cytoplasm)
   Genes: PROKKA_02158 or PROKKA_01802 or PROKKA_02716

68. L-Homoserine:NADP+ oxidoreductase, EC 1.1.1.3
   L-Aspartate 4-semialdehyde + NADPH + H+ -> NADP+ + L-Homoserine  (cytoplasm)
   Genes: PROKKA_02968 or PROKKA_00885

69. D-erythro-1-(Imidazol-4-yl)glycerol 3-phosphate hydro-lyase, EC 4.2.1.19
   D-erythro-1-(Imidazol-4-yl)glycerol 3-phosphate -> 3-(Imidazol-4-yl)-2-oxopropyl phosphate + H2O  (cytoplasm)
   Genes: PROKKA_01409

70. acetyl-CoA:3-methyl-2-oxobutanoate C-acetyltransferase (thioester-hydrolysing, carboxymethyl-forming), EC 2.3.3.13
   alpha-Isopropylmalate + CoA <-> Acetyl-CoA + 3-Methyl-2-oxobutanoic acid + H2O  (cytoplasm)
   Genes: PROKKA_00644

71. L-cystathionine L-homocysteine-lyase (deaminating, EC 4.4.1.8
   L-Cystathionine + H2O -> L-Homocysteine + Pyruvate + Ammonia  (cytoplasm)
   Genes: PROKKA_01559

72. 5-Methyltetrahydrofolate:L-homocysteine S-methyltransferase, EC 2.1.1.13
   L-Homocysteine + 5-Methyltetrahydrofolate <-> Tetrahydrofolate + L-Methionine  (cytoplasm)
   Genes: PROKKA_00234

73. ATP:L-methionine S-adenosyltransferase, EC 2.5.1.6
   L-Methionine + ATP + H2O -> Diphosphate + Orthophosphate + S-Adenosyl-L-methionine  (cytoplasm)
   Genes: PROKKA_03139

74. 5-Methyltetrahydropteroyltri-L-glutamate:L-homocysteine S-methyltransferase, EC 2.1.1.14
   5-Methyltetrahydropteroyltri-L-glutamate + L-Homocysteine -> Tetrahydropteroyltri-L-glutamate + L-Methionine  (cytoplasm)
   Genes: PROKKA_00463

75. citrate hydroxymutase, EC 4.2.1.3
   Citrate <-> Isocitrate  (cytoplasm)
   Genes: PROKKA_00585 or PROKKA_02514 or PROKKA_01029

76. Isocitrate:NADP+ oxidoreductase (decarboxylating), EC 1.1.1.42
   Isocitrate + NADP+ -> NADPH + 2-Oxoglutarate + CO2 + H+  (cytoplasm)
   Genes: PROKKA_02091 or PROKKA_02093

77. D-Ribulose-5-phosphate 3-epimerase, EC 5.1.3.1
   D-Ribulose 5-phosphate <-> D-Xylulose 5-phosphate  (cytoplasm)
   Genes: PROKKA_00494

78. N-Succinyl-LL-2,6-diaminoheptanedioate amidohydrolase, EC 3.5.1.18
   N-Succinyl-LL-2,6-diaminoheptanedioate + H2O -> LL-2,6-Diaminoheptanedioate + Succinate  (cytoplasm)
   Genes: PROKKA_01664

79. LL-2,6-Diaminoheptanedioate 2-epimerase, EC 5.1.1.7
   LL-2,6-Diaminoheptanedioate <-> meso-2,6-Diaminoheptanedioate  (cytoplasm)
   Genes: PROKKA_01970

80. meso-2,6-diaminoheptanedioate carboxy-lyase (L-lysine-forming), EC 4.1.1.20
   meso-2,6-Diaminoheptanedioate -> L-Lysine + CO2  (cytoplasm)
   Genes: PROKKA_01969

81. Dehydration of L-glutamate 5-semialdehyde
   L-Glutamate 5-semialdehyde <-> (S)-1-Pyrroline-5-carboxylate + H2O  (cytoplasm)

82. L-Proline:NAD+ 5-oxidoreductase, EC 1.5.1.2
   (S)-1-Pyrroline-5-carboxylate + NADH + H+ -> L-Proline + NAD+  (cytoplasm)
   Genes: PROKKA_03490 or PROKKA_00532

83. L-Proline:NADP+ 5-oxidoreductase, EC 1.5.1.2
   (S)-1-Pyrroline-5-carboxylate + NADPH + H+ -> L-Proline + NADP+  (cytoplasm)
   Genes: PROKKA_03490 or PROKKA_00532

84. (R)-2,3-Dihydroxy-3-methylbutanoate hydro-lyase, EC 4.2.1.9
   (R)-2,3-Dihydroxy-3-methylbutanoate -> 3-Methyl-2-oxobutanoic acid + H2O  (cytoplasm)
   Genes: PROKKA_02791 or PROKKA_01352 or PROKKA_02834

85. (R)-2,3-Dihydroxy-3-methylpentanoate hydro-lyase, EC 4.2.1.9
   (R)-2,3-Dihydroxy-3-methylpentanoate -> (S)-3-Methyl-2-oxopentanoic acid + H2O  (cytoplasm)
   Genes: PROKKA_02791 or PROKKA_01352 or PROKKA_02834

86. (2R,3S)-3-isopropylmalate hydro-lyase (2-isopropylmaleate-forming), EC 4.2.1.33
   alpha-Isopropylmalate <-> (2R,3S)-3-Isopropylmalate  (cytoplasm)
   Genes: PROKKA_00711 and PROKKA_00712

Genes: PROKKA_02603, PROKKA_01459, PROKKA_03139, PROKKA_00413, PROKKA_01106, PROKKA_02158, PROKKA_03664, PROKKA_01802, PROKKA_02716, PROKKA_02198, PROKKA_02507, PROKKA_03209, PROKKA_00486, PROKKA_01113, PROKKA_02091, PROKKA_02093, PROKKA_02062, PROKKA_01969, PROKKA_03367, PROKKA_01285, PROKKA_01819, PROKKA_03214, PROKKA_03269, PROKKA_02736, PROKKA_00510, PROKKA_01033, PROKKA_00566, PROKKA_00932, PROKKA_02319, PROKKA_00234, PROKKA_02195, PROKKA_00852, PROKKA_02850, PROKKA_00366, PROKKA_02717, PROKKA_02069, PROKKA_03429, PROKKA_03112, PROKKA_03430, PROKKA_00512, PROKKA_02192, PROKKA_00866, PROKKA_01760, PROKKA_00511, PROKKA_00644, PROKKA_03490, PROKKA_00532, PROKKA_01559, PROKKA_00585, PROKKA_02514, PROKKA_01029, PROKKA_02350, PROKKA_02643, PROKKA_00886, PROKKA_03114, PROKKA_01492, PROKKA_00892, PROKKA_00494, PROKKA_03138, PROKKA_00233, PROKKA_00232, PROKKA_02984, PROKKA_02558, PROKKA_02351, PROKKA_01400, PROKKA_02968, PROKKA_00885, PROKKA_02725, PROKKA_03014, PROKKA_02584, PROKKA_00037, PROKKA_02693, PROKKA_00700, PROKKA_01455, PROKKA_01533, PROKKA_00115, PROKKA_01728, PROKKA_01723, PROKKA_01664, PROKKA_01970, PROKKA_01456, PROKKA_02611, PROKKA_02749, PROKKA_02720, PROKKA_01409, PROKKA_02191, PROKKA_01729, PROKKA_00780, PROKKA_01986, PROKKA_00463, PROKKA_02791, PROKKA_01352, PROKKA_02834, PROKKA_01399, PROKKA_01408, PROKKA_01405, PROKKA_02117, PROKKA_00711, PROKKA_00712

Subsystem: Biosynthesis of amino acids